Disease: Fuchs corneal dystrophy
KEGG disease H00960
Also called: Fuchs endothelial corneal dystrophy
Category: Nervous system disease

Fuchs endothelial corneal dystrophy (FECD) is characterized by progressive loss of corneal endothelial cells, thickening of Descemet membrane, and deposition of extracellular matrix in the form of guttae. As a result, the endothelial layer is eventually no longer able to support corneal deturgescence, leading to corneal edema and decreased in visual acuity. These findings usually become clinically evident in the fourth and fifth decades of life. Corneal transplantation is currently the only modality used to restore vision. FECD is a genetically complex disorder, but the familial risk is relatively high.

Genes
* (FECD1) COL8A2 (collagen type VIII alpha 2 chain)
* (FECD3) TCF4 (transcription factor 4)
* (FECD4) SLC4A11 (solute carrier family 4 member 11)
* (FECD6) ZEB1 (zinc finger E-box binding homeobox 1)
* (FECD8) AGBL1 (AGBL carboxypeptidase 1)

Classification
* Human diseases in ICD-11 classification > 09 Diseases of the visual system > Disorders of the eyeball anterior segment > Disorders of the cornea > 9A70  Hereditary corneal dystrophies

Cross-references
* ICD-11: 9A70.0
* MeSH: D005642
* OMIM: 136800 613267 613268 613270 615523

References
* Klintworth GK. Corneal dystrophies. Orphanet J Rare Dis 4:7 (2009) doi:10.1186/1750-1172-4-7
* Elhalis H et al. Fuchs endothelial corneal dystrophy. Ocul Surf 8:173-84 (2010) doi:10.1016/S1542-0124(12)70232-X
* Liskova P et al. British family with early-onset Fuchs' endothelial corneal dystrophy associated with p.L450W mutation in the COL8A2 gene. Br J Ophthalmol 91:1717-8 (2007) PMID:18024822 [COL8A2]
* Soliman AZ et al. Correlation of Severity of Fuchs Endothelial Corneal Dystrophy With Triplet Repeat Expansion in TCF4. JAMA Ophthalmol 133:1386-91 (2015) PMID:26401622 [TCF4]
* Vithana EN et al. SLC4A11 mutations in Fuchs endothelial corneal dystrophy. Hum Mol Genet 17:656-66 (2008) PMID:18024964 [SLC4A11]
* Riazuddin SA et al. Missense mutations in TCF8 cause late-onset Fuchs corneal dystrophy and interact with FCD4 on chromosome 9p. Am J Hum Genet 86:45-53 (2010) PMID:20036349 [ZEB1]
* Riazuddin SA et al. Mutations in AGBL1 cause dominant late-onset Fuchs corneal dystrophy and alter protein-protein interaction with TCF4. Am J Hum Genet 93:758-64 (2013) PMID:24094747 [AGBL1 TCF4]
